# Nepafenac Action Pathway (SMP0000702, PW000679)

Organism: Homo sapiens
Category: Metabolite Pathway / Drug Action

## Summary
Nepafenac (also named nevanac or ilevro or amfenac amide) is a nonsteroidal anti-inflammatory drug (NSAID). It can be used to treat pain and inflammation that is associated with cataract surgery. Nepafenac can block prostaglandin synthesis by the action of inhibition of prostaglandin G/H synthase 1 and 2. Prostaglandin G/H synthase 1 and 2 catalyze the arachidonic acid to prostaglandin G2, and also catalyze prostaglandin G2 to prostaglandin H2 in the metabolism pathway. Decreased prostaglandin synthesis in many animal model's cell is caused by presence of nepafenac.

## Steps
1. PC(14:0/20:4(5Z,8Z,11Z,14Z)) + Water <=> LysoPC(14:0/0:0) + Arachidonic acid; enzyme: Cytosolic phospholipase A2 beta (PLA2G4B); EC 3.1.1.4; in Cytoplasm
2. Arachidonic acid + Oxygen + NADPH => Water + NADP + 20-Hydroxyeicosatetraenoic acid; enzyme: Leukotriene-B(4) omega-hydroxylase 2 (CYP4F3); in Endoplasmic Reticulum
3. Oxygen + Arachidonic acid => 12(S)-HPETE; enzyme: Arachidonate 12-lipoxygenase, 12S-type (ALOX12); in Cytoplasm
4. 12(S)-HPETE => 12(S)-HETE; spontaneous; in Endoplasmic Reticulum
5. 12(S)-HPETE => 12-KETE; spontaneous; in Endoplasmic Reticulum
6. Oxygen + Arachidonic acid => 15(S)-HPETE; enzyme: Arachidonate 15-lipoxygenase (ALOX15); in Cytoplasm
7. 15(S)-HPETE => 5,6-Epoxytetraene; spontaneous; in Endoplasmic Reticulum
8. 5,6-Epoxytetraene => Leukotriene A4; spontaneous; in Endoplasmic Reticulum
9. Water + Leukotriene A4 => Leukotriene B4; enzyme: Leukotriene A-4 hydrolase (LTA4H); EC 3.3.2.6; in Cytoplasm
10. Oxygen + NADPH + Leukotriene B4 => Water + 20-Hydroxy-leukotriene B4 + NADP; enzyme: Leukotriene-B(4) omega-hydroxylase 1 (CYP4F2); in Endoplasmic Reticulum Membrane
11. 20-Hydroxy-leukotriene B4 => 20-Carboxy-leukotriene B4; spontaneous; in Endoplasmic Reticulum
12. Leukotriene B4 => 12-Keto-leukotriene B4; spontaneous; in Endoplasmic Reticulum Membrane
13. Leukotriene A4 + Glutathione => Leukotriene C4; enzyme: Leukotriene C4 synthase (LTC4S); EC 4.4.1.20; in Endoplasmic Reticulum Membrane
14. Water + Leukotriene C4 => Leukotriene D4 + L-Glutamic acid; enzyme: Gamma-glutamyltranspeptidase 1 (GGT1); in Cytoplasm
15. 15(S)-HPETE + 2 Glutathione => Water + Oxidized glutathione + 15(S)-HETE; enzyme: Glutathione peroxidase 1 (GPX1); EC 1.11.1.9; in Cytoplasm
16. 15(S)-HPETE + Oxygen => Water + 15H-11,12-EETA; enzyme: Cytochrome P450 2C8 (CYP2C8); EC 1.14.14.1; in Endoplasmic Reticulum Membrane
17. Oxygen + 15H-11,12-EETA => Water + 11,12,15-THETA; enzyme: Cytochrome P450 2C8 (CYP2C8); EC 1.14.14.1; in Endoplasmic Reticulum Membrane
18. 15(S)-HPETE + Oxygen => Water + 11H-14,15-EETA; enzyme: Cytochrome P450 2C8 (CYP2C8); EC 1.14.14.1; in Endoplasmic Reticulum Membrane
19. Oxygen + 11H-14,15-EETA => Water + 11,14,15-THETA; enzyme: Cytochrome P450 2C8 (CYP2C8); EC 1.14.14.1; in Endoplasmic Reticulum Membrane
20. Oxygen + Arachidonic acid => 8(S)-HPETE; enzyme: Arachidonate 15-lipoxygenase B (ALOX15B); in Cytoplasm
21. 8(S)-HPETE => 8-HETE; spontaneous; in Endoplasmic Reticulum
22. Arachidonic acid + Oxygen => Water + 20-Hydroxyeicosatetraenoic acid; enzyme: Cytochrome P450 4F8 (CYP4F8) in Endoplasmic Reticulum, Cytochrome P450 2U1 (CYP2U1), Cytochrome P450 4A11 (CYP4A11); EC 1.14.15.3; in Endoplasmic Reticulum Membrane
23. Arachidonic acid => 8-Isoprostane; spontaneous; in Endoplasmic Reticulum
24. 8-Isoprostane => 2,3-Dinor-8iso prostaglandin F1α; spontaneous; in Endoplasmic Reticulum
25. 8-Isoprostane => 2,3-Dinor-8iso prostaglandin F2α; spontaneous; in Endoplasmic Reticulum
26. Oxygen + Arachidonic acid => Water + 5,6-Epoxy-8,11,14-eicosatrienoic acid; enzyme: Cytochrome P450 2B6 (CYP2B6); EC 1.14.13.-; in Endoplasmic Reticulum Membrane
27. Water + 5,6-Epoxy-8,11,14-eicosatrienoic acid => 5,6-DHET; enzyme: Epoxide hydratase 2 (EPHX2); in Cytoplasm
28. Oxygen + Arachidonic acid => Water + 8,9-Epoxyeicosatrienoic acid; enzyme: Cytochrome P450 2B6 (CYP2B6); EC 1.14.13.-; in Endoplasmic Reticulum Membrane
29. Water + 8,9-Epoxyeicosatrienoic acid => 8,9-DiHETrE; enzyme: Epoxide hydratase 2 (EPHX2); in Cytoplasm
30. Oxygen + Arachidonic acid => Water + 5-HPETE; enzyme: Arachidonate 5-lipoxygenase (ALOX5); EC 1.13.11.34; in Cytoplasm
31. 5-HPETE + 2 Glutathione => 5-HETE + Water + Oxidized glutathione; enzyme: Glutathione peroxidase 1 (GPX1); EC 1.11.1.9; in Cytoplasm
32. 5-HETE => 5-KETE; spontaneous; in Endoplasmic Reticulum
33. Oxygen + 5-HPETE => Water + Leukotriene A4; enzyme: Arachidonate 5-lipoxygenase (ALOX5); EC 1.13.11.34; in Cytoplasm
34. Oxygen + Arachidonic acid => 19(S)-HETE + Water; enzyme: Cytochrome P450 2U1 (CYP2U1), Cytochrome P450 2J2 (CYP2J2), Cytochrome P450 2E1 (CYP2E1); in Endoplasmic Reticulum Membrane
35. Oxygen + Arachidonic acid => 12(R)-HPETE; enzyme: Arachidonate 12-lipoxygenase, 12R-type (ALOX12B); EC 1.13.11.-; in Endoplasmic Reticulum Membrane
36. 12(R)-HPETE => 12(R)-HETE; spontaneous; in Endoplasmic Reticulum
37. Oxygen + Arachidonic acid => Water + 11,12-Epoxyeicosatrienoic acid; enzyme: Cytochrome P450 2B6 (CYP2B6); EC 1.14.13.-; in Endoplasmic Reticulum Membrane
38. 11,12-Epoxyeicosatrienoic acid + Water => 11,12-DiHETrE; enzyme: Epoxide hydratase 2 (EPHX2); in Cytoplasm
39. Oxygen + Arachidonic acid => Water + 16(R)-HETE; enzyme: Cytochrome P450 2C8 (CYP2C8); EC 1.14.14.1; in Endoplasmic Reticulum Membrane
40. Oxygen + Arachidonic acid => Water + 14,15-Epoxy-5,8,11-eicosatrienoic acid; enzyme: Cytochrome P450 2B6 (CYP2B6); EC 1.14.13.-; in Endoplasmic Reticulum Membrane
41. 14,15-Epoxy-5,8,11-eicosatrienoic acid + Water => 14,15-DiHETrE; enzyme: Epoxide hydratase 2 (EPHX2); in Cytoplasm
42. 2 Oxygen + Arachidonic acid => Prostaglandin G2; enzyme: Prostaglandin G/H synthase 2 (PTGS2), Prostaglandin G/H synthase 1 (PTGS1); EC 1.14.99.1; in Endoplasmic Reticulum Membrane
43. Prostaglandin G2 => Water + Prostaglandin H2; enzyme: Prostaglandin G/H synthase 2 (PTGS2), Prostaglandin G/H synthase 1 (PTGS1); EC 1.14.99.1; in Endoplasmic Reticulum Membrane
44. Prostaglandin H2 => Thromboxane A2; enzyme: Thromboxane-A synthase (TBXAS1); EC 5.3.99.5; in Endoplasmic Reticulum Membrane
45. Thromboxane A2 => Thromboxane B2; spontaneous; in Endoplasmic Reticulum
46. Thromboxane B2 => 11-Dehydro-thromboxane B2; spontaneous; in Endoplasmic Reticulum
47. Prostaglandin H2 => Prostaglandin I2; enzyme: Prostacyclin synthase (PTGIS); EC 5.3.99.4; in Endoplasmic Reticulum Membrane
48. Prostaglandin I2 => 6-Keto-prostaglandin F1a; spontaneous; in Endoplasmic Reticulum
49. 6-Keto-prostaglandin F1a => 6-Ketoprostaglandin E1; spontaneous; in Endoplasmic Reticulum
50. Prostaglandin H2 => Prostaglandin E2; enzyme: Prostaglandin E synthase (PTGES); EC 5.3.99.3; in Endoplasmic Reticulum Membrane
51. Prostaglandin E2 + NADPH => Prostaglandin F2a + NADP; enzyme: Carbonyl reductase [NADPH] 1 (CBR1); in Cytoplasm
52. Prostaglandin E2 => Prostaglandin A2; spontaneous; in Endoplasmic Reticulum
53. Prostaglandin A2 => Prostaglandin-c2; spontaneous; in Endoplasmic Reticulum
54. Prostaglandin-c2 => Prostaglandin B2; spontaneous; in Endoplasmic Reticulum
55. Prostaglandin H2 => Prostaglandin D2; enzyme: Prostaglandin-H2 D-isomerase (PTGDS); EC 5.3.99.2; in Cytoplasm
56. Prostaglandin D2 => Prostaglandin J2; spontaneous; in Endoplasmic Reticulum
57. Prostaglandin J2 => δ-12-Prostaglandin J2; spontaneous; in Endoplasmic Reticulum
58. δ-12-Prostaglandin J2 => 15-Deoxy-d-12,14-PGJ2; spontaneous; in Endoplasmic Reticulum
59. Prostaglandin D2 + NADPH => 11-Epi-PGF2a + NADP; enzyme: Aldo-keto reductase family 1 member C3 (AKR1C3); in Cytoplasm
60. Prostaglandin H2 => Prostaglandin F2a; enzyme: Prostamide/prostaglandin F synthase (PRXL2B); EC 1.11.1.20; in Cytoplasm

## Regulation
Inhibition (-): Nepafenac [Cytosol]; Nepafenac inhibition of Prostaglandin G/H synthase 1; Prostaglandin G/H synthase 1 (PTGS1) [Endoplasmic Reticulum]
Inhibition (-): Prostaglandin G/H synthase 2 (PTGS2) [Endoplasmic Reticulum]; Nepafenac [Cytosol]; Nepafenac inhibition of Prostaglandin G/H synthase 2

## Linked pathways
Nepafenac inhibition of Prostaglandin G/H synthase 2; Nepafenac inhibition of Prostaglandin G/H synthase 1

## Proteins
Cytochrome P450 4A11 (CYP4A11, Q02928); Aldo-keto reductase family 1 member C3 (AKR1C3, P42330); Leukotriene C4 synthase (LTC4S, Q16873); Glutathione peroxidase 1 (GPX1, P07203); Cytochrome P450 2U1 (CYP2U1, Q7Z449); Cytochrome P450 2E1 (CYP2E1, P05181); Cytochrome P450 2B6 (CYP2B6, P20813); Cytochrome P450 4F8 (CYP4F8, P98187); Cytochrome P450 2J2 (CYP2J2, P51589); Cytochrome P450 2C8 (CYP2C8, P10632); Prostaglandin-H2 D-isomerase (PTGDS, P41222); Thromboxane-A synthase (TBXAS1, P24557); Prostaglandin E synthase (PTGES, O14684); Carbonyl reductase [NADPH] 1 (CBR1, P16152); Cytosolic phospholipase A2 beta (PLA2G4B, P0C869); Prostacyclin synthase (PTGIS, Q16647); Bifunctional epoxide hydrolase 2 (EPHX2, P34913); Gamma-glutamyltranspeptidase 1 (GGT1, P19440); Leukotriene-B(4) omega-hydroxylase 2 (CYP4F3, Q08477); Leukotriene-B(4) omega-hydroxylase 1 (CYP4F2, P78329); Leukotriene A-4 hydrolase (LTA4H, P09960); Prostamide/prostaglandin F synthase (PRXL2B, Q8TBF2); Arachidonate 15-lipoxygenase (ALOX15, P16050); Arachidonate 12-lipoxygenase, 12S-type (ALOX12, P18054); Arachidonate 15-lipoxygenase B (ALOX15B, O15296); Prostaglandin G/H synthase 1 (PTGS1, P23219); Prostaglandin G/H synthase 2 (PTGS2, P35354); Arachidonate 5-lipoxygenase (ALOX5, P09917); Arachidonate 12-lipoxygenase, 12R-type (ALOX12B, O75342)

## Metabolites
11,12,15-THETA; 11,12-DiHETrE; 11,12-Epoxyeicosatrienoic acid; 11,14,15-THETA; 11-Dehydro-thromboxane B2; 11-Epi-PGF2a; 11H-14,15-EETA; 12(R)-HETE; 12(R)-HPETE; 12(S)-HETE; 12(S)-HPETE; 12-KETE; 12-Keto-leukotriene B4; 14,15-DiHETrE; 14,15-Epoxy-5,8,11-eicosatrienoic acid; 15(S)-HETE; 15(S)-HPETE; 15-Deoxy-d-12,14-PGJ2; 15H-11,12-EETA; 16(R)-HETE; 19(S)-HETE; 2,3-Dinor-8iso prostaglandin F1α; 2,3-Dinor-8iso prostaglandin F2α; 20-Carboxy-leukotriene B4; 20-Hydroxy-leukotriene B4; 20-Hydroxyeicosatetraenoic acid; 5,6-DHET; 5,6-Epoxy-8,11,14-eicosatrienoic acid; 5,6-Epoxytetraene; 5-HETE; 5-HPETE; 5-KETE; 6-Keto-prostaglandin F1a; 6-Ketoprostaglandin E1; 8(S)-HPETE; 8,9-DiHETrE; 8,9-Epoxyeicosatrienoic acid; 8-HETE; 8-Isoprostane; Arachidonic acid; Glutathione; L-Glutamic acid; Leukotriene A4; Leukotriene B4; Leukotriene C4; Leukotriene D4; LysoPC(14:0/0:0); NADP; NADPH; Nepafenac; Oxidized glutathione; Oxygen; PC(14:0/20:4(5Z,8Z,11Z,14Z)); Prostaglandin A2; Prostaglandin B2; Prostaglandin D2; Prostaglandin E2; Prostaglandin F2a; Prostaglandin G2; Prostaglandin H2; Prostaglandin I2; Prostaglandin J2; Prostaglandin-c2; Thromboxane A2; Thromboxane B2; Water; δ-12-Prostaglandin J2

## References
PMID 10850857, PMID 2512924, PMID 1907252, PMID 1734857, PMID 8181472, PMID 8473346, PMID 1380156, PMID 10492403, PMID 10860554, PMID 10833273, PMID 3654641, PMID 2821541, PMID 7628486, PMID 8052639, PMID 7937884, PMID 8626689, PMID 2904146, PMID 2907498, PMID 2563599, PMID 10220143, PMID 12496980, PMID 3658677, PMID 8185632, PMID 11281454